OptFlux repository model iCce806: genome-scale metabolic model of an organism that the file does not name

The model has 719 reactions, 689 metabolites and 806 genes. Metabolites by compartment: cytosol 585, extracellular 104.

Subsystems (reactions, genes):
- Purine and Pyrimidine Metabolism: 80, 53
- Exchange and demand reactions: 52, 0
- Fatty Acid Synthesis: 44, 20
- Transport: 41, 83
- Porphyrin and Chlorophyll Metabolism: 40, 37
- Tyrosine Tryptophan and Phenylalanine Metabolism: 20, 23
- Terpenoid Backbone Biosynthesis: 20, 14
- Folate Metabolism: 19, 20
- Valine Leucine and Isoleucine Metabolism: 19, 11
- Amino Sugar and Nucleotide Sugar Metabolism: 18, 15
- Glycolysis/Gluconeogenesis: 18, 37
- Other: 18, 19
- Transport Extracellular: 16, 14
- Arginine and Proline Metabolism: 16, 10
- Pentose Phosphate Pathway: 16, 19
- Pyruvate Metabolism: 14, 16
- Glycine Serine and Threonine Metabolism: 14, 17
- Glycerolipid Metabolism: 13, 10
- Alanine and Aspartate Metabolism: 13, 17
- Nicotinate and Nicotinamide Metabolism: 13, 12
- Cysteine and Methionine Metabolism: 12, 17
- Nitrogen Metabolism: 11, 21
- Sulfur Metabolism: 10, 10
- Histidine Metabolism: 10, 12
- Carotenoid Biosynthesis: 10, 4
- Pantothenate and CoA Biosynthesis: 9, 7
- Riboflavin Metabolism: 9, 5
- Oxidative Phosphorylation: 9, 55
- Lysine Metabolism: 9, 9
- Citrate Cycle TCA: 8, 9
- Glyoxylate Metabolism: 8, 10
- Vitamin B6 Metabolism: 8, 3
- Phylloquinone Biosynthesis: 8, 8
- Fructose and mannose metabolism: 8, 12
- Urea Cycle and Amino Acid Metabolisms: 7, 6
- Thiamine Metabolism: 7, 6
- Glutamate Metabolism: 7, 8
- Starch and Sucrose Metabolism: 6, 13
- Reactions with no subsystem: 6, 54
- Lipopolysaccharide Biosynthesis: 6, 6
- Biotin Metabolism: 5, 9
- Purine and Pyrimidine Biosynthesis: 5, 5
- Carbon Fixation: 5, 7
- Peptidoglycan Biosynthesis: 5, 5
- Propanoate Metabolism: 4, 4
- Cyanophycin Metabolism: 4, 2
- Macromolecule Synthesis: 4, 70
- Glutathione Metabolism: 4, 5
- C5 Branched dibasic acid metabolism: 3, 4
- Hydrogen Metabolism: 3, 7
- Plastoquinone Biosynthesis: 3, 3
- Biomass: 1, 0
- Pyruvate metabolism: 1, 4

Biomass reaction Average biomass formation equation: 0.001076 10 Formyltetrahydrofolate + 0.003736 Acetyl CoA + 0.001715 AMP + 544 ATP + 0.01905 Chlorophyll a + 0.008573 Coenzyme A + 0.08798 Cyanophycin dimer + 0.001088 DNA Cyanothece 51142 + 0.001041 FAD + 2.057 Glycogen + 544 H2O + 0.003587 lipid of Cyanothece 51142 + 0.001076 5 10 Methylenetetrahydrofolate + 0.01592 Nicotinamide adenine dinucleotide + 0.0005083 Nicotinamide adenine dinucleotide reduced + 1.286e-05 Nicotinamide adenine dinucleotide phosphate + 0.0007349 Nicotinamide adenine dinucleotide phosphate reduced + 0.0002699 Average protein of Cyanothece 51142 + 0.003896 RNA Cyanothece 51142 + 0.001408 Succinyl CoA + 0.01531 UDPglucose => 544 ADP + 544 H+ + 544 Phosphate